Lotrafiban hydrochloride (USAN)
KEGG drug D04785

[Properties]
  Formula: C23H32N4O4. HCl
  Exact mass: 464.2190
  Mol weight: 464.98

[Efficacy]
  Antithrombotic, Platelet aggregation inhibitor, Glycoprotein IIb/IIIa receptor antagonist

[Targets]
  ITGA2B/ITGB3

[Pathways of the targets]
  Platelet activation (hsa04611)
  Hematopoietic cell lineage (hsa04640)

[Class]
  Blood modifier agent
  DG01811  Fibrinogen receptor antagonist

[Classification]
  Drug groups > Blood modifier agent > DG01811  Fibrinogen receptor antagonist
  Target-based classification of drugs > Cell surface molecules and ligands > Cell adhesion molecules: other families > Integrins > ITGA2B/ITGB3

[Cross-references]
  CAS: 179599-82-7
  PubChem: 47206595
  LigandBox: D04785
